phosphoinositol-beta-mannoside-phosphoinositol (cpd35459) in ModelSEED biochemistry

formula C18H31O22P2, charge -3, mass 662.385; SMILES O=P([O-])([O-])O[C@H]1[C@H](O)[C@@H](O)[C@H](O[C@H]2O[C@H](COP(=O)([O-])O[C@@H]3[C@H](O)[C@H](O)[C@@H](O)[C@H](O)[C@H]3O)[C@@H](O)[C@H](O)[C@@H]2O)[C@@H](O)[C@H]1O; InChIKey BCJXLUMCLOOKBY-BEUVOYNRSA-K

Synonyms: phosphoinositol-alpha-mannoside-phosphoinositol

MetaCyc CPD-14768

Formed in:
- H2O + M(IP)2C <=> H+ + Alpha-hydroxyphytoceramides + phosphoinositol-beta-mannoside-phosphoinositol (rxn45253)
- H2O + (4R)-4-hydroxy-N-[(2R)-2-hydroxy-very-long-chain-acyl]-1-O-[hydroxy(6-O-{6-O-[(1D-myo-inositol-1-O-yl)phosphoryl]-alpha-D-mannosyl}-1D-myo-inositol-1-O-yl)hydroxyphosphoryl]sphinganine <=> H+ + phosphoinositol-beta-mannoside-phosphoinositol + a very-long-chain (2'R)-2'-hydroxy-phytoceramide (rxn58956)